MiRNAs in inflammatory milieu of rheumatoid joint
Role of Micro RNAs in the Pathogenesis of Rheumatoid Arthritis. Xiu-Min Chen, et al. Medicine (Baltimore). 2015 Aug;94(31):e1326. PMC4616618, F2

MiRNAs in inflammatory milieu of rheumatoid joint. Roles of several miRNAs in T cell proliferation, apoptosis, and cell cycle of synovial cells and joint destruction are depicted. Importantly, there appears to have a feedback loop by which miRNAs contribute to inflammatory reactions and synovial phenotype in rheumatoid joints. Through NF-κB pathway, some miRNAs such as miR-146a and miR-155 may stimulate the release of pro-inflammatory cytokines such as TNF-α, IL-1β, and IL-17. As the inflammatory mediators, these cytokines can induce lymphocytes, resident synovial cells and other inflammatory cells to produce miRNAs that related to disease activity of RA patients. Bcl-2 = B-cell lymphoma 2, FAF1 = Fas associated factor 1, MMPs = matrix metalloproteinases, NF-κB = nuclear factorκB, XIAP = X-linked inhibitor of apoptosis protein.
